MNXR179189: Dipeptide transport via ABC system (ala-leu) (periplasm)

Reaction: H(+) [side 1] + ADP [side 1] + L-ala-L-leu [side 1] + phosphate [side 1] = ATP [side 1] + L-ala-L-leu [side 2] + H2O [side 1]
Mass and charge balanced. Transport between compartments.
Compounds:
- H(+) (MNXM1; mnx:PROTON), H, charge 1, SMILES [H+]
- ADP (MNXM40333; chebi:456216), C10H12N5O10P2, charge -3, SMILES NC1=NC=NC2=C1N=CN2[C@@H]1O[C@H](COP(=O)([O-])OP(=O)([O-])[O-])[C@@H](O)[C@H]1O
- L-ala-L-leu (MNXM527717; seedM:cpd29698)
- phosphate (MNXM9; chebi:43474), HO4P, charge -2, SMILES [H]OP(=O)([O-])[O-]
- ATP (MNXM3; chebi:30616), C10H12N5O13P3, charge -4, SMILES NC1=NC=NC2=C1N=CN2[C@@H]1O[C@H](COP(=O)([O-])OP(=O)([O-])OP(=O)([O-])[O-])[C@@H](O)[C@H]1O
- H2O (WATER; mnx:WATER), H2O, charge 0, SMILES [H]O[H]

The same reaction in each source database:
- ModelSEED rxn30266 (Dipeptide transport via ABC system (ala-leu) (periplasm); DIPEPALabctpp; Dipeptide transport via ABC system (ala-leu)): H2O [inside] + ATP [inside] + L-ala-L-leu [outside] = ADP [inside] + Phosphate [inside] + H+ [inside] + L-ala-L-leu [inside]
